TLR signaling upon intrinsic cellular defenses
Intrinsic Cellular Defenses against Virus Infection by Antiviral Type I Interferon. Kyung-Hyun Boo, et al. Yonsei Med J. 2010 Jan 1;51(1):9-17. PMC2799977, Fig. 2

TLR signaling upon intrinsic cellular defenses. Viral ligands are recognized by each TLRs, TLR2 and 4 which are localized on the cellular membranes, TLR3, TLR7, and TLR8, TLR9 are expressed on the endosomal membrane. Only TLR3 uses MyD88 independent signaling pathway, while other TLRs use MyD88 dependent pathway. Through these pathways, transcription factors (IRF-3, 5, 6 and NF-κB) are activated. Because they contain nuclear localization signal (NLS), they are able to enter the nucleus. Then, these transcription activators are thought to play an important role in the regulation of pro-inflammatory cytokines and type I IFNs. TLR, Toll-like receptor; IRF, interferon regulatory factor; IFN, interferon; dsRNA, double-strand RNA; ssRNA, single-stranded RNA.

Candidate Homo sapiens genes, from OCR of the figure and alias matching: TLR1, TLR6, TLR2, TLR7, TLR8, TLR3, TLR9, IRAK2, TRAK1, TRAF6, TBK1, TRAF3, MYD88, IRF5, IRF3, IL1B
